DTMP biosynthesis via salvage pathway in Shewanella baltica (strain OS195)

Class: Pyrimidine metabolism

Sub-pathway: dTMP from thymine
Step 1 of 2: Thymidine phosphorylase, gene deoA (Sbal195_3365), UniProt A9KZ79, EC 2.4.2.4
  thymidine + phosphate = 2-deoxy-alpha-D-ribose 1-phosphate + thymine [RHEA:16037]
  Function: The enzymes which catalyze the reversible phosphorolysis of pyrimidine nucleosides are involved in the degradation of these compounds and in their utilization as carbon and energy sources, or in the rescue of pyrimidine bases for nucleotide synthesis.
  Evidence for the pathway: by sequence model
